# DnaJ homolog subfamily C member 11
KEGG ortholog K09531
Symbol: DNAJC11

[Functional classification]
* KEGG Orthology (KO) > Brite Hierarchies > Protein families: genetic information processing > Chaperones and folding catalysts
* Chaperones and folding catalysts > Heat shock proteins > HSP40 / DNAJ

[Genes in model organisms]
* Homo sapiens (human): DNAJC11
* Mus musculus (house mouse): Dnajc11
* Drosophila melanogaster (fruit fly): CG8531
* Caenorhabditis elegans (nematode): dnj-9
* Arabidopsis thaliana (thale cress): OWL1
* Rattus norvegicus (rat): Dnajc11
* Danio rerio (zebrafish): dnajc11b, dnajc11a
* Schizosaccharomyces pombe (fission yeast): mib1
* Oryza sativa japonica (Japanese rice): 4349071

[References]
* Xie J et al. The mitochondrial inner membrane protein mitofilin exists as a complex with SAM50, metaxins 1 and 2, coiled-coil-helix coiled-coil-helix domain-containing protein 3 and 6 and DnaJC11. FEBS Lett 581:3545-9 (2007) PMID:17624330
